JWS Online model dallepezze1-user-12


dallepezze1

A dynamic network model of mTOR signaling reveals TSC-independent mTORC2 regulation.

  • Piero Dalle Pezze
  • Annika G Sonntag
  • Antje Thien
  • Mirja T Prentzell
  • Markus Gödel
  • Sven Fischer
  • Elke Neumann-Haefelin
  • Tobias B Huber
  • Ralf Baumeister
  • Daryl P Shanley
  • Kathrin Thedieck
Sci Signal 2012; 5 (217):
Abstract
The kinase mammalian target of rapamycin (mTOR) exists in two multiprotein complexes (mTORC1 and mTORC2) and is a central regulator of growth and metabolism. Insulin activation of mTORC1, mediated by phosphoinositide 3-kinase (PI3K), Akt, and the inhibitory tuberous sclerosis complex 1/2 (TSC1-TSC2), initiates a negative feedback loop that ultimately inhibits PI3K. We present a data-driven dynamic insulin-mTOR network model that integrates the entire core network and used this model to investigate the less well understood mechanisms by which insulin regulates mTORC2. By analyzing the effects of perturbations targeting several levels within the network in silico and experimentally, we found that, in contrast to current hypotheses, the TSC1-TSC2 complex was not a direct or indirect (acting through the negative feedback loop) regulator of mTORC2. Although mTORC2 activation required active PI3K, this was not affected by the negative feedback loop. Therefore, we propose an mTORC2 activation pathway through a PI3K variant that is insensitive to the negative feedback loop that regulates mTORC1. This putative pathway predicts that mTORC2 would be refractory to Akt, which inhibits TSC1-TSC2, and, indeed, we found that mTORC2 was insensitive to constitutive Akt activation in several cell types. Our results suggest that a previously unknown network structure connects mTORC2 to its upstream cues and clarifies which molecular connectors contribute to mTORC2 activation.

1.0 dimensionless
60.0 second
1.0 dimensionless
Compartments (id, dimensions, size)
compartment_1 Membrane 3.0 1.0
compartment_2 Cytoplasm 3.0 1.0
Species (id, initial quantity, compartment)
species_1 Sink 0.0 compartment_2 (Cytoplasm)
species_10 PRAS40_pT246 0.0 compartment_2 (Cytoplasm)
species_11 mTORC1 4.3225 compartment_2 (Cytoplasm)
species_12 PRAS40_pS183 0.0 compartment_2 (Cytoplasm)
species_13 PDK2 12.1175 compartment_2 (Cytoplasm)
species_14 PDK2_p 0.0 compartment_2 (Cytoplasm)
species_15 IR_beta_refractory 0.0 compartment_1 (Membrane)
species_16 PI3K_variant_p 0.0 compartment_2 (Cytoplasm)
species_17 p70S6K_pT389 0.0 compartment_2 (Cytoplasm)
species_18 PI3K_variant 2.965 compartment_2 (Cytoplasm)
species_19 IRS1_pS636_PI3K 0.0 compartment_2 (Cytoplasm)
species_2 mTORC1_pS2448 0.0 compartment_2 (Cytoplasm)
species_20 IR_beta 12.1175 compartment_1 (Membrane)
species_21 IR_beta_pY1146 0.0 compartment_1 (Membrane)
species_22 mTORC2_pS2481 0.0 compartment_2 (Cytoplasm)
species_23 PI3K 2.965 compartment_2 (Cytoplasm)
species_27 Akt 144.13 compartment_2 (Cytoplasm)
species_28 Amino_Acids 100.0 compartment_2 (Cytoplasm)
species_3 Akt_pT308 0.0 compartment_2 (Cytoplasm)
species_4 Akt_pT308_pS473 0.0 compartment_2 (Cytoplasm)
species_41 Insulin 100.0 compartment_1 (Membrane)
species_42 IRS1_PI3K 2.965 compartment_2 (Cytoplasm)
species_47 p70S6K 127.0725 compartment_2 (Cytoplasm)
species_5 mTORC2 6.2175 compartment_2 (Cytoplasm)
species_6 TSC_clx 10.0 compartment_2 (Cytoplasm)
species_7 IRS1_p_PI3K 0.0 compartment_2 (Cytoplasm)
species_8 TSC_p_clx 0.0 compartment_2 (Cytoplasm)
species_9 PRAS40 73.2175 compartment_2 (Cytoplasm)

species_42 = species_23
species_18 = species_23
Reactions (id, equation, then rate law)
reaction_1 mTORC2_pS2481_dephosphorylation species_22 > species_5

compartment_2 * k1 * species_22
reaction_10 PRAS40_pT246_dephosphorylation species_10 > species_9

compartment_2 * k1 * species_10
reaction_11 PRAS40_pS183_dephosphorylation species_12 > species_9

compartment_2 * k1 * species_12
reaction_12 PRAS40_S183_phosphorylation_by_mTORC1_pS2448 species_9 + species_2 > species_12 + species_2

compartment_2 * k1 * species_9 * species_2
reaction_13 Akt_pT308_S473_phosphorylation_by_PDK2 species_3 + species_14 > species_4 + species_14

compartment_2 * k1 * species_3 * species_14
reaction_14 PDK2_p_dephosphorylation species_14 > species_13

compartment_2 * k1 * species_14
reaction_15 PDK2_phosphorylation species_13 + species_21 > species_14 + species_21

k1 * species_13 * species_21
reaction_16 p70S6K_T389_phosphorylation_by_mTORC1_pS2448 species_47 + species_2 > species_17 + species_2

compartment_2 * k1 * species_47 * species_2
reaction_17 p70S6K_pT389_dephosphorylation species_17 > species_47

compartment_2 * k1 * species_17
reaction_18 mTORC2_S2481_phosphorylation_by_PI3K_variant_p species_5 + species_16 > species_22 + species_16

compartment_2 * k1 * species_5 * species_16
reaction_19 PI3K_variant_phosphorylation_by_IR_beta_pY1146 species_18 + species_21 > species_16 + species_21

k1 * species_18 * species_21
reaction_2 IR_beta_pY1146_dephosphorylation species_21 > species_15

compartment_1 * k1 * species_21
reaction_20 PI3K_variant_p_dephosphorylation species_16 > species_18

compartment_2 * k1 * species_16
reaction_22 IRS1_S636_phosphorylation_by_p70S6K_pT389 species_42 + species_17 > species_19 + species_17

compartment_2 * k1 * species_42 * species_17
reaction_23 IRS1_PI3K_phosphorylation_by_IR_beta_pY1146 species_42 + species_21 > species_7 + species_21

k1 * species_42 * species_21
reaction_3 TSC_clx_phosphorylation_by_Akt_pT308_pS473 species_6 + species_4 > species_8 + species_4

compartment_2 * k1 * species_6 * species_4
reaction_31 Akt_T308_phosphorylation_by_IRS1_phos_PI3K species_27 + species_7 > species_3 + species_7

compartment_2 * k1 * species_27 * species_7
reaction_32 Akt_pT308_S473_phosphorylation_by_mTORC2_pS2481 species_3 + species_22 > species_4 + species_22

compartment_2 * k1 * species_3 * species_22
reaction_33 TSC_clx_phosphorylation_by_Akt_pT308 species_6 + species_3 > species_8 + species_3

compartment_2 * k1 * species_6 * species_3
reaction_4 IRS1_synthesis species_1 > species_42

compartment_2 * k1 * species_1
reaction_40 mTORC1_S2448_activation_by_Amino_Acids species_11 + species_28 > species_2

compartment_2 * k1 * species_11 * species_28
reaction_41 IR_beta_Y1146_phosphorylation species_20 + species_41 > species_21

compartment_1 * k1 * species_20 * species_41
reaction_44 Akt_pT308_pS473_dephosphorylation species_4 > species_3

compartment_2 * k1 * species_4
reaction_46 IRS1_p_pi3K_phosphorylation_by_p70S6K_pT389 species_7 + species_17 > species_19 + species_17

compartment_2 * k1 * species_7 * species_17
reaction_5 IR_beta_ready species_15 > species_20

compartment_1 * k1 * species_15
reaction_53 IRS1_pS636_degradation species_19 > species_1

compartment_2 * k1 * species_19
reaction_55 IRS1_p_PI3K_dephosphorylation species_7 > species_42

compartment_2 * k1 * species_7
reaction_6 PRAS40_T246_phosphorylation_by_Akt_pT308_pS473 species_9 + species_4 > species_10 + species_4

compartment_2 * k1 * species_9 * species_4
reaction_61 Akt_pT308_dephosphorylation species_3 > species_27

compartment_2 * k1 * species_3
reaction_7 mTORC1_pS2448_dephosphorylation_by_TSC_clx species_2 + species_6 > species_11 + species_6

compartment_2 * k1 * species_2 * species_6
reaction_8 PRAS40_T246_phosphorylation_by_Akt_pT308 species_9 + species_3 > species_10 + species_3

compartment_2 * k1 * species_9 * species_3
reaction_9 TSC_p_clx_dephosphorylation species_8 > species_6

compartment_2 * k1 * species_8

Global parameters

Id Value

Local parameters

Id Value Reaction
k1 0.0255714 reaction_1 (mTORC2_pS2481_dephosphorylation)
k1 0.999991 reaction_10 (PRAS40_pT246_dephosphorylation)
k1 0.403706 reaction_11 (PRAS40_pS183_dephosphorylation)
k1 0.073093 reaction_12 (PRAS40_S183_phosphorylation_by_mTORC1_pS2448)
k1 5.90372 reaction_13 (Akt_pT308_S473_phosphorylation_by_PDK2)
k1 1.0 reaction_14 (PDK2_p_dephosphorylation)
k1 0.1 reaction_15 (PDK2_phosphorylation)
k1 0.00573896 reaction_16 (p70S6K_T389_phosphorylation_by_mTORC1_pS2448)
k1 0.00528455 reaction_17 (p70S6K_pT389_dephosphorylation)
k1 0.0318902 reaction_18 (mTORC2_S2481_phosphorylation_by_PI3K_variant_p)
k1 0.999985 reaction_19 (PI3K_variant_phosphorylation_by_IR_beta_pY1146)
k1 0.149328 reaction_2 (IR_beta_pY1146_dephosphorylation)
k1 0.000232165 reaction_20 (PI3K_variant_p_dephosphorylation)
k1 1.0 reaction_22 (IRS1_S636_phosphorylation_by_p70S6K_pT389)
k1 0.134664 reaction_23 (IRS1_PI3K_phosphorylation_by_IR_beta_pY1146)
k1 0.000100039 reaction_3 (TSC_clx_phosphorylation_by_Akt_pT308_pS473)
k1 0.699505 reaction_31 (Akt_T308_phosphorylation_by_IRS1_phos_PI3K)
k1 4.50769 reaction_32 (Akt_pT308_S473_phosphorylation_by_mTORC2_pS2481)
k1 0.00627315 reaction_33 (TSC_clx_phosphorylation_by_Akt_pT308)
k1 0.0999968 reaction_4 (IRS1_synthesis)
k1 0.0513784 reaction_40 (mTORC1_S2448_activation_by_Amino_Acids)
k1 0.0253763 reaction_41 (IR_beta_Y1146_phosphorylation)
k1 7.52842 reaction_44 (Akt_pT308_pS473_dephosphorylation)
k1 0.0001 reaction_46 (IRS1_p_pi3K_phosphorylation_by_p70S6K_pT389)
k1 0.0309731 reaction_5 (IR_beta_ready)
k1 0.000100001 reaction_53 (IRS1_pS636_degradation)
k1 0.00328283 reaction_55 (IRS1_p_PI3K_dephosphorylation)
k1 0.000100001 reaction_6 (PRAS40_T246_phosphorylation_by_Akt_pT308_pS473)
k1 4.0739 reaction_61 (Akt_pT308_dephosphorylation)
k1 0.999989 reaction_7 (mTORC1_pS2448_dephosphorylation_by_TSC_clx)
k1 0.0239178 reaction_8 (PRAS40_T246_phosphorylation_by_Akt_pT308)
k1 0.00812537 reaction_9 (TSC_p_clx_dephosphorylation)

Assignment rules

Rate rules

Algebraic rules

Trigger Assignments